phosphatidyl-1D-myo-inositol-C160 (cpd16974) in ModelSEED biochemistry

formula C41H78O13P, charge -1, mass 809.0

BiGG ptd1ino160

Formed in:
- L-Inositol + CDP-1,2-dihexadecanoylglycerol <=> CMP + H+ + phosphatidyl-1D-myo-inositol-C160 (rxn13438)
Consumed in:
- H2O + phosphatidyl-1D-myo-inositol-C160 <=> H+ + Inositol 1-phosphate + 1,2-Diacyl-sn-glycerol dihexadecanoyl (rxn13518)